LMP014052, ELOVL fatty acid elongase 3 (Macaca mulatta)
=======================================================

Lipid-related gene in the LIPID MAPS Proteome Database (LMP014052). UniProt F7GCP7.

Map Location: chromosome:9
EC Number: 2.3.1.199
Catalytic Activity: A very-long-chain acyl-CoA + malonyl-CoA = CoA + a very-long-chain 3-oxoacyl-CoA + CO(2).
Similarity: Belongs to the ELO family.
KEGG pathways: Fatty acid elongation
GO function: transferase activity (IEA)
GO process: fatty acid elongation, monounsaturated fatty acid (IEA); fatty acid elongation, polyunsaturated fatty acid (IEA); fatty acid elongation, saturated fatty acid (IEA); very long-chain fatty acid biosynthetic process (IEA)
GO component: endoplasmic reticulum (IEA); integral component of membrane (IEA)
Domains: ELO family